An enzyme

Reaction:
- L-cysteine + O2 = 3-sulfinoalanine

Reactions in KEGG:
- L-Cysteine + Oxygen <=> 3-Sulfino-L-alanine (R00893)

Substrates:
- L-cysteine; O2

Products:
- 3-sulfinoalanine

Pathways:
- Cysteine and methionine metabolism (map00270)
- Taurine and hypotaurine metabolism (map00430)
- Metabolic pathways (map01100)

This enzyme is cysteine dioxygenase.
EC 1.13.11.20
Class: Oxidoreductases > Acting on single donors with incorporation of molecular oxygen (oxygenases) > With incorporation of two atoms of oxygen
Systematic name: L-cysteine:oxygen oxidoreductase
Also called: cysteine oxidase

Comment:
- Requires Fe2+ and NAD(P)H.

Orthologs:
- cysteine dioxygenase (CDO1, K00456): human CDO1

History:
- EC 1.13.11.20 created 1972, modified 1976

References:
- Lombardini JB et al. Cystein oxygenase. II. Studies on the mechanism of the reaction with 18oxygen. J Biol Chem 244:1172-5 (1969) PMID:5767301
